Fhf1b-Nav1.9 complex
Rattus norvegicus, CORUM

FHF1B binds directly to the C-terminal polypeptide of rNa(v)1.9a both in vitro and in mammalian cell lines. Although the functional significance of this interaction is not clear, FHF1B may affect the rNa(v)1.9a channel directly or by recruiting other proteins to the channel complex. Alternatively, it is possible that rNa(v)1.9a may help deliver this factor to the cell membrane, where it exerts its function.

Synonyms: Fgf12-Scn11a complex
Functions: sodium channel activity
Cell line: brain
Purification: coimmunoprecipitation; pull down
Reference: PMID 11376006

Subunits (2):
- Scn11a (sodium voltage-gated channel alpha subunit 11): Sodium channel protein type 11 subunit alpha
- Fgf12 (fibroblast growth factor 12): Fibroblast growth factor 12
